Organism: Escherichia coli K-12 MG1655
EC: 1.4.4.2
General function: Involved in glycine dehydrogenase (decarboxylating) activity
Specific function: The glycine cleavage system catalyzes the degradation of glycine. The P protein binds the alpha-amino group of glycine through its pyridoxal phosphate cofactor; CO(2) is released and the remaining methylamine moiety is then transferred to the lipoamide cofactor of the H protein

## Reactions
Glycine + Lipoylprotein <=> S-Aminomethyldihydrolipoylprotein + Carbon dioxide
Glycine + H-protein-lipoyllysine => H-protein-S-aminomethyldihydrolipoyllysine + Carbon dioxide

## Pathways
Glycine, serine and threonine metabolism (ec00260); Metabolic pathways (eco01100)

## Metabolites
5,10-Methylene-THF; Ammonia; Ammonium; Carbon dioxide; Glycine; Hydrogen ion; NAD; NADH; Tetrahydrofolic acid

## Gene Ontology
Function: binding; catalytic activity; cofactor binding; glycine dehydrogenase (decarboxylating) activity; oxidoreductase activity; oxidoreductase activity, acting on the CH-NH2 group of donors; oxidoreductase activity, acting on the CH-NH2 group of donors, disulfide as acceptor; pyridoxal phosphate binding
Process: cellular amino acid and derivative metabolic process; cellular amino acid metabolic process; cellular metabolic process; glycine metabolic process; metabolic process; oxidation reduction; serine family amino acid metabolic process

## References
PMID 9278503, PMID 16738553, PMID 8375392, PMID 8181752

Protein: Glycine dehydrogenase [decarboxylating] (gcvP, b2903, UniProt P33195); also called Glycine cleavage system P-protein, Glycine decarboxylase